EC 1.4.2.3: pseudooxynicotine oxidase

Reaction catalysed:
- pseudooxynicotine + 2 Fe(III)-[cytochrome c] + H2O = 4-oxo-4-(pyridin-3-yl)butanal + methylamine + 2 Fe(II)-[cytochrome c] + 2 H(+)
Comments:
- Contains one non-covalently bound FAD molecule per dimer.
- This enzyme, characterized from the soil bacteria Pseudomonas sp. HZN6, and Pseudomonas putida S16, is involved in nicotine degradation.
- Formerly EC 1.4.3.24.
Class: Oxidoreductases (EC 1.-.-.-) > Acting on the CH-NH2 group of donors (EC 1.4.-.-) > With a cytochrome as acceptor (EC 1.4.2.-)
Rhea reactions: pseudooxynicotine + 2 Fe(III)-[cytochrome c] + H2O = 4-oxo-4-(pyridin-3-yl)butanal + methylamine + 2 Fe(II)-[cytochrome c] + 2 H(+) (RHEA:75351)
Cofactors recorded on its proteins: FAD (2)
Pathways recorded on its proteins:
- Alkaloid degradation; nicotine degradation (2)

Swiss-Prot proteins (2 in 2 organisms):
- Pseudomonas putida (strain DSM 28022 / S16): pnao (F8G0P1)
- Pseudomonas sp: pao (H8ZPX1)
